A KEGG ortholog group

[Functional classification]
KEGG Orthology (KO) > Brite Hierarchies > Protein families: genetic information processing > Transcription factors
Transcription factors > Eukaryotic type > Basic leucine zipper (bZIP) > ZIP only

This ortholog is glycolytic genes transcriptional activator GCR1.
KEGG ortholog K21646
Symbol: GCR1

[Genes in model organisms]
Saccharomyces cerevisiae (budding yeast): GCR1

[References]
Holland MJ et al. The GCR1 gene encodes a positive transcriptional regulator of the enolase and glyceraldehyde-3-phosphate dehydrogenase gene families in Saccharomyces cerevisiae. Mol Cell Biol 7:813-20 (1987) PMID:3547083
